MNXR201799: reaction in the MetaNetX namespace

Reaction: U[3'-5']pAp[3'] (MNXM1377778) + H(+) (MNXM1) = 3',3'-cUAMP (MNXM747361) + H2O (WATER)
Mass and charge balanced.
Compounds:
- U[3'-5']pAp[3'] (MNXM1377778; chebi:192498), C19H22N7O15P2, charge -3, SMILES NC1=C2N=CN([C@@H]3O[C@H](COP(=O)([O-])O[C@H]4[C@@H](O)[C@H](N5C=CC(=O)NC5=O)O[C@@H]4CO)[C@@H](OP(=O)([O-])[O-])[C@H]3O)C2=NC=N1
- H(+) (MNXM1; mnx:PROTON), H, charge 1, SMILES [H+]
- 3',3'-cUAMP (MNXM747361; chebi:143809), C19H21N7O14P2, charge -2, SMILES NC1=NC=NC2=C1N=CN2[C@@H]1O[C@@H]2COP(=O)([O-])O[C@H]3[C@@H](O)[C@H](N4C=CC(=O)NC4=O)O[C@@H]3COP(=O)([O-])O[C@H]2[C@H]1O
- H2O (WATER; mnx:WATER), H2O, charge 0, SMILES [H]O[H]

The same reaction in each source database:
- Rhea 72835: 3',3'-cUAMP + H2O = U[3'-5']pAp[3'] + H(+)
